Intracellular copper, increased leads to Oligomerisation of dihydrolipoamide acetyltransferase (DLAT), increased
Key event relationship 3571, AOP-Wiki
Upstream event: Intracellular copper, increased
Downstream event: Oligomerisation of dihydrolipoamide acetyltransferase (DLAT), increased

Part of:
- Increase of intracellular copper leading to cuproptosis via interference with energy metabolism (AOP 590)